Regulator: GCN5 (part 2 of 3)
Species: Saccharomyces cerevisiae S288C
Database: Saccharomyces Genome Database
Regulator gene: YGR252W, histone acetyltransferase GCN5

- HXK1 (YFR053C), hexokinase 1: chromatin immunoprecipitation-chip, cellular response to heat
- SCL1 (YGL011C), proteasome core particle subunit alpha 1: chromatin immunoprecipitation-chip, cellular response to heat
- PDR1 (YGL013C), drug-responsive transcription factor PDR1: chromatin immunoprecipitation-chip, cellular response to heat
- KAP122 (YGL016W), Kap122p: chromatin immunoprecipitation-chip, cellular response to heat
- HOP2 (YGL033W), Hop2p: chromatin immunoprecipitation-chip, cellular response to heat
- OCH1 (YGL038C), initiation-specific alpha-1,6-mannosyltransferase: chromatin immunoprecipitation-chip, cellular response to heat
- DST1 (YGL043W), transcription elongation factor DST1: chromatin immunoprecipitation-chip, cellular response to heat
- RPT6 (YGL048C), proteasome regulatory particle base subunit RPT6: chromatin immunoprecipitation-chip, cellular response to heat
- MST27 (YGL051W), DUP240 family protein MST27: chromatin immunoprecipitation-chip, cellular response to heat
- PYC1 (YGL062W), pyruvate carboxylase 1: chromatin immunoprecipitation-chip, cellular response to heat
- AFT1 (YGL071W), DNA-binding transcription factor AFT1: chromatin immunoprecipitation-chip, cellular response to heat
- MPC1 (YGL080W), pyruvate transporter MPC1: chromatin immunoprecipitation-chip, cellular response to heat
- VPS45 (YGL095C), Vps45p: chromatin immunoprecipitation-chip, cellular response to heat
- USE1 (YGL098W), SNAP receptor USE1: chromatin immunoprecipitation-chip, cellular response to heat
- RMD9 (YGL107C), Rmd9p: chromatin immunoprecipitation-chip, cellular response to heat
- SLD3 (YGL113W), Sld3p: chromatin immunoprecipitation-chip, cellular response to heat
- YGL114W, uncharacterized protein: chromatin immunoprecipitation-chip, cellular response to heat
- MON1 (YGL124C), guanine nucleotide exchange factor MON1: chromatin immunoprecipitation-chip, cellular response to heat
- PCL10 (YGL134W), Pcl10p: chromatin immunoprecipitation-chip, cellular response to heat
- SEC27 (YGL137W), coatomer subunit beta': chromatin immunoprecipitation-chip, cellular response to heat
- ROG1 (YGL144C), putative lipase ROG1: chromatin immunoprecipitation-chip, cellular response to heat
- YIP5 (YGL161C), Yip5p: chromatin immunoprecipitation-chip, cellular response to heat
- CUP2 (YGL166W), Cup2p: chromatin immunoprecipitation-chip, cellular response to heat
- PMR1 (YGL167C), Ca(2+)/Mn(2+)-transporting P-type ATPase PMR1: chromatin immunoprecipitation-chip, cellular response to heat
- ROK1 (YGL171W), RNA-dependent ATPase ROK1: chromatin immunoprecipitation-chip, cellular response to heat
- COX13 (YGL191W), cytochrome c oxidase subunit VIa: chromatin immunoprecipitation-chip, cellular response to heat
- DSD1 (YGL196W), D-serine ammonia-lyase DSD1: chromatin immunoprecipitation-chip, cellular response to heat
- YIP4 (YGL198W), Yip4p: chromatin immunoprecipitation-chip, cellular response to heat
- CHC1 (YGL206C), clathrin heavy chain: chromatin immunoprecipitation-chip, cellular response to heat
- SPT16 (YGL207W), chromatin-remodeling protein SPT16: chromatin immunoprecipitation-chip, cellular response to heat
- KIP3 (YGL216W), tubulin-dependent ATPase KIP3: chromatin immunoprecipitation-chip, cellular response to heat
- BOL2 (YGL220W), Bol2p: chromatin immunoprecipitation-chip, cellular response to heat
- EDC1 (YGL222C), Edc1p: chromatin immunoprecipitation-chip, cellular response to heat
- SHE10 (YGL228W), She10p: chromatin immunoprecipitation-chip, cellular response to heat
- RAI1 (YGL246C), decapping nuclease: chromatin immunoprecipitation-chip, cellular response to heat
- YPS5 (YGL259W), Yps5p: chromatin immunoprecipitation-chip, cellular response to heat
- COS12 (YGL263W), Cos12p: chromatin immunoprecipitation-chip, cellular response to heat
- STF2 (YGR008C), ATPase-stabilizing factor family protein: chromatin immunoprecipitation-chip, cellular response to heat
- YGR016W, uncharacterized protein: chromatin immunoprecipitation-chip, cellular response to heat
- DPC29 (YGR021W), post-initiation translation factor DPC29: chromatin immunoprecipitation-chip, cellular response to heat
- MTL1 (YGR023W), Mtl1p: chromatin immunoprecipitation-chip, cellular response to heat
- ERV1 (YGR029W), flavin-linked sulfhydryl oxidase: chromatin immunoprecipitation-chip, cellular response to heat
- YGR035C, uncharacterized protein: chromatin immunoprecipitation-chip, cellular response to heat
- CAX4 (YGR036C), dolichyldiphosphatase: chromatin immunoprecipitation-chip, cellular response to heat
- ACB1 (YGR037C), long-chain fatty acid transporter ACB1: chromatin immunoprecipitation-chip, cellular response to heat
- ORM1 (YGR038W), sphingolipid homeostasis protein ORM1: chromatin immunoprecipitation-chip, cellular response to heat
- YGR045C, uncharacterized protein: chromatin immunoprecipitation-chip, cellular response to heat
- TFC4 (YGR047C), transcription factor TFIIIC subunit TFC4: chromatin immunoprecipitation-chip, cellular response to heat
- PEF1 (YGR058W), Pef1p: chromatin immunoprecipitation-chip, cellular response to heat
- ADE6 (YGR061C), phosphoribosylformylglycinamidine synthase: chromatin immunoprecipitation-chip, cellular response to heat
- COX18 (YGR062C), membrane insertase COX18: chromatin immunoprecipitation-chip, cellular response to heat
- VHT1 (YGR065C), Vht1p: chromatin immunoprecipitation-chip, cellular response to heat
- VAS1 (YGR094W), valine--tRNA ligase: chromatin immunoprecipitation-chip, cellular response to heat
- ASK10 (YGR097W), Ask10p: chromatin immunoprecipitation-chip, cellular response to heat
- PCP1 (YGR101W), rhomboid protease PCP1: chromatin immunoprecipitation-chip, cellular response to heat
- SRB5 (YGR104C), Srb5p: chromatin immunoprecipitation-chip, cellular response to heat
- YGR111W, uncharacterized protein: chromatin immunoprecipitation-chip, cellular response to heat
- YGR121W-A, uncharacterized protein: chromatin immunoprecipitation-chip, cellular response to heat
- BTN2 (YGR142W), Btn2p: chromatin immunoprecipitation-chip, cellular response to heat
- YGR146C-A, uncharacterized protein: chromatin immunoprecipitation-chip, cellular response to heat
- CYS4 (YGR155W), cystathionine beta-synthase CYS4: chromatin immunoprecipitation-chip, cellular response to heat
- PTI1 (YGR156W), cleavage polyadenylation factor subunit PTI1: chromatin immunoprecipitation-chip, cellular response to heat
- NSR1 (YGR159C), Nsr1p: chromatin immunoprecipitation-chip, cellular response to heat
- RTS3 (YGR161C), Rts3p: chromatin immunoprecipitation-chip, cellular response to heat
- YGR161W-C, uncharacterized protein: chromatin immunoprecipitation-chip, cellular response to heat
- PBP1 (YGR178C), Pbp1p: chromatin immunoprecipitation-chip, cellular response to heat
- CRH1 (YGR189C), transglycosylase: chromatin immunoprecipitation-chip, cellular response to heat
- TDH3 (YGR192C), glyceraldehyde-3-phosphate dehydrogenase (phosphorylating) TDH3: chromatin immunoprecipitation-chip, cellular response to heat
- SNG1 (YGR197C), Sng1p: chromatin immunoprecipitation-chip, cellular response to heat
- YPP1 (YGR198W), Ypp1p: chromatin immunoprecipitation-chip, cellular response to heat
- CIR1 (YGR207C), Cir1p: chromatin immunoprecipitation-chip, cellular response to heat
- YGR210C, uncharacterized protein: chromatin immunoprecipitation-chip, cellular response to heat
- ZPR1 (YGR211W), zinc finger-containing protein ZPR1: chromatin immunoprecipitation-chip, cellular response to heat
- RTA1 (YGR213C), Rta1p: chromatin immunoprecipitation-chip, cellular response to heat
- RPS0A (YGR214W), 40S ribosomal protein uS2 RPS0A: chromatin immunoprecipitation-chip, cellular response to heat
- TOS2 (YGR221C), Tos2p: chromatin immunoprecipitation-chip, cellular response to heat
- PHB2 (YGR231C), prohibitin subunit PHB2: chromatin immunoprecipitation-chip, cellular response to heat
- PHO81 (YGR233C), Pho81p: chromatin immunoprecipitation-chip, cellular response to heat
- YHB1 (YGR234W), flavohemoglobin: chromatin immunoprecipitation-chip, cellular response to heat
- YAP1802 (YGR241C), Yap1802p: chromatin immunoprecipitation-chip, cellular response to heat
- LSC2 (YGR244C), succinate--CoA ligase (GDP-forming) subunit beta: chromatin immunoprecipitation-chip, cellular response to heat
- NOP19 (YGR251W), Nop19p: chromatin immunoprecipitation-chip, cellular response to heat
- ENO1 (YGR254W), phosphopyruvate hydratase ENO1: chromatin immunoprecipitation-chip, cellular response to heat
- MTM1 (YGR257C), Mtm1p: chromatin immunoprecipitation-chip, cellular response to heat
- BUD32 (YGR262C), serine/threonine protein kinase BUD32: chromatin immunoprecipitation-chip, cellular response to heat
- MES1 (YGR264C), methionine--tRNA ligase MES1: chromatin immunoprecipitation-chip, cellular response to heat
- HUA1 (YGR268C), Hua1p: chromatin immunoprecipitation-chip, cellular response to heat
- PXR1 (YGR280C), telomerase inhibitor: chromatin immunoprecipitation-chip, cellular response to heat
- ERV29 (YGR284C), protein ERV29: chromatin immunoprecipitation-chip, cellular response to heat
- SHU1 (YHL006C), Shu1p: chromatin immunoprecipitation-chip, cellular response to heat
- STE20 (YHL007C), mitogen-activated protein kinase kinase kinase kinase STE20: chromatin immunoprecipitation-chip, cellular response to heat
- YHL008C, uncharacterized protein: chromatin immunoprecipitation-chip, cellular response to heat
- ETP1 (YHL010C), Etp1p: chromatin immunoprecipitation-chip, cellular response to heat
- AIM17 (YHL021C), Aim17p: chromatin immunoprecipitation-chip, cellular response to heat
- RIM101 (YHL027W), alkaline-responsive transcriptional regulator RIM101: chromatin immunoprecipitation-chip, cellular response to heat
- GUT1 (YHL032C), glycerol kinase: chromatin immunoprecipitation-chip, cellular response to heat
- SBP1 (YHL034C), Sbp1p: chromatin immunoprecipitation-chip, cellular response to heat
- COS8 (YHL048W), Cos8p: chromatin immunoprecipitation-chip, cellular response to heat
- VMA16 (YHR026W), H(+)-transporting V0 sector ATPase subunit c'': chromatin immunoprecipitation-chip, cellular response to heat
- DAP2 (YHR028C), dipeptidyl aminopeptidase: chromatin immunoprecipitation-chip, cellular response to heat
- INM1 (YHR046C), inositol monophosphate 1-phosphatase INM1: chromatin immunoprecipitation-chip, cellular response to heat
- YHK8 (YHR048W), Yhk8p: chromatin immunoprecipitation-chip, cellular response to heat
- TRM5 (YHR070W), tRNA (guanine) methyltransferase: chromatin immunoprecipitation-chip, cellular response to heat
- NOP10 (YHR072W-A), snoRNP complex protein NOP10: chromatin immunoprecipitation-chip, cellular response to heat
- LAM4 (YHR080C), Lam4p: chromatin immunoprecipitation-chip, cellular response to heat
- SAM35 (YHR083W), SAM complex subunit SAM35: chromatin immunoprecipitation-chip, cellular response to heat
- SFB3 (YHR098C), Sfb3p: chromatin immunoprecipitation-chip, cellular response to heat
- BIG1 (YHR101C), Big1p: chromatin immunoprecipitation-chip, cellular response to heat
- YPT35 (YHR105W), Ypt35p: chromatin immunoprecipitation-chip, cellular response to heat
- CDC12 (YHR107C), septin CDC12: chromatin immunoprecipitation-chip, cellular response to heat
- DMA1 (YHR115C), ubiquitin-conjugating protein DMA1: chromatin immunoprecipitation-chip, cellular response to heat
- IGO2 (YHR132W-A), phosphatase regulator: chromatin immunoprecipitation-chip, cellular response to heat
- YHR138C, uncharacterized protein: chromatin immunoprecipitation-chip, cellular response to heat
- LIN1 (YHR156C), U5 snRNP complex subunit LIN1: chromatin immunoprecipitation-chip, cellular response to heat
- YAP1801 (YHR161C), Yap1801p: chromatin immunoprecipitation-chip, cellular response to heat
- MPC2 (YHR162W), mitochondrial pyruvate carrier: chromatin immunoprecipitation-chip, cellular response to heat
- SOL3 (YHR163W), 6-phosphogluconolactonase SOL3: chromatin immunoprecipitation-chip, cellular response to heat
- NMD3 (YHR170W), ribosome-binding protein NMD3: chromatin immunoprecipitation-chip, cellular response to heat
- ENO2 (YHR174W), phosphopyruvate hydratase ENO2: chromatin immunoprecipitation-chip, cellular response to heat
- CTR2 (YHR175W), low-affinity Cu transporter: chromatin immunoprecipitation-chip, cellular response to heat
- OYE2 (YHR179W), NADPH dehydrogenase: chromatin immunoprecipitation-chip, cellular response to heat
- GND1 (YHR183W), phosphogluconate dehydrogenase (decarboxylating) GND1: chromatin immunoprecipitation-chip, cellular response to heat
- CTF8 (YHR191C), Ctf8p: chromatin immunoprecipitation-chip, cellular response to heat
- NVJ1 (YHR195W), Nvj1p: chromatin immunoprecipitation-chip, cellular response to heat
- AIM18 (YHR198C), Aim18p: chromatin immunoprecipitation-chip, cellular response to heat
- AIM46 (YHR199C), Aim46p: chromatin immunoprecipitation-chip, cellular response to heat
- NBL1 (YHR199C-A), borealin: chromatin immunoprecipitation-chip, cellular response to heat
- SET5 (YHR207C), S-adenosylmethionine-dependent methyltransferase: chromatin immunoprecipitation-chip, cellular response to heat
- FLO5 (YHR211W), flocculin FLO5: chromatin immunoprecipitation-chip, cellular response to heat
- YHR214W, uncharacterized protein: chromatin immunoprecipitation-chip, cellular response to heat
- EMA17 (YIL029C), Ema17p: chromatin immunoprecipitation-chip, cellular response to heat
- CST6 (YIL036W), Cst6p: chromatin immunoprecipitation-chip, cellular response to heat
- PCL7 (YIL050W), Pcl7p: chromatin immunoprecipitation-chip, cellular response to heat
- MMF1 (YIL051C), isoleucine biosynthesis protein MMF1: chromatin immunoprecipitation-chip, cellular response to heat
- SEC28 (YIL076W), coatomer subunit epsilon: chromatin immunoprecipitation-chip, cellular response to heat
- RCI37 (YIL077C), Rci37p: chromatin immunoprecipitation-chip, cellular response to heat
- SGA1 (YIL099W), glucan 1,4-alpha-glucosidase: chromatin immunoprecipitation-chip, cellular response to heat
- XBP1 (YIL101C), Xbp1p: chromatin immunoprecipitation-chip, cellular response to heat
- YIL108W, putative metalloendopeptidase: chromatin immunoprecipitation-chip, cellular response to heat
- HPM1 (YIL110W), protein-histidine N-methyltransferase: chromatin immunoprecipitation-chip, cellular response to heat
- YIL134C-A, uncharacterized protein: chromatin immunoprecipitation-chip, cellular response to heat
- FLX1 (YIL134W), flavin adenine dinucleotide transporter FLX1: chromatin immunoprecipitation-chip, cellular response to heat
- PAN6 (YIL145C), pantoate--beta-alanine ligase PAN6: chromatin immunoprecipitation-chip, cellular response to heat
- MCM10 (YIL150C), Mcm10p: chromatin immunoprecipitation-chip, cellular response to heat
- SOA1 (YIL166C), Soa1p: chromatin immunoprecipitation-chip, cellular response to heat
- MPH1 (YIR002C), 3'-5' DNA helicase: chromatin immunoprecipitation-chip, cellular response to heat
- AIM21 (YIR003W), Aim21p: chromatin immunoprecipitation-chip, cellular response to heat
- PAN1 (YIR006C), actin cytoskeleton-regulatory complex protein PAN1: chromatin immunoprecipitation-chip, cellular response to heat
- MSL1 (YIR009W), U2 snRNP complex subunit MSL1: chromatin immunoprecipitation-chip, cellular response to heat
- RPR2 (YIR015W), ribonuclease P protein subunit RPR2: chromatin immunoprecipitation-chip, cellular response to heat
- YIR018C-A, uncharacterized protein: chromatin immunoprecipitation-chip, cellular response to heat
- MRS1 (YIR021W), Mrs1p: chromatin immunoprecipitation-chip, cellular response to heat
- YPS6 (YIR039C), aspartyl protease: chromatin immunoprecipitation-chip, cellular response to heat
- KAR2 (YJL034W), Hsp70 family ATPase KAR2: chromatin immunoprecipitation-chip, cellular response to heat
- TAD2 (YJL035C), tRNA(adenine34) deaminase: chromatin immunoprecipitation-chip, cellular response to heat
- MHP1 (YJL042W), Mhp1p: chromatin immunoprecipitation-chip, cellular response to heat
- IRC8 (YJL051W), Irc8p: chromatin immunoprecipitation-chip, cellular response to heat
- SMC3 (YJL074C), cohesin subunit SMC3: chromatin immunoprecipitation-chip, cellular response to heat
- ARP4 (YJL081C), Arp4p: chromatin immunoprecipitation-chip, cellular response to heat
- ARG3 (YJL088W), ornithine carbamoyltransferase: chromatin immunoprecipitation-chip, cellular response to heat
- SRS2 (YJL092W), DNA helicase SRS2: chromatin immunoprecipitation-chip, cellular response to heat
- BCK1 (YJL095W), mitogen-activated protein kinase kinase kinase BCK1: chromatin immunoprecipitation-chip, cellular response to heat
- MRPL49 (YJL096W), mitochondrial 54S ribosomal protein bL21m MRPL49: chromatin immunoprecipitation-chip, cellular response to heat
- GSH1 (YJL101C), glutamate--cysteine ligase: chromatin immunoprecipitation-chip, cellular response to heat
- YJL107C, uncharacterized protein: chromatin immunoprecipitation-chip, cellular response to heat
- ASF1 (YJL115W), nucleosome assembly factor ASF1: chromatin immunoprecipitation-chip, cellular response to heat
- PHO86 (YJL117W), Pho86p: chromatin immunoprecipitation-chip, cellular response to heat
- TIM17 (YJL143W), protein transporter TIM17: chromatin immunoprecipitation-chip, cellular response to heat
- CIS3 (YJL158C), Cis3p: chromatin immunoprecipitation-chip, cellular response to heat
- QCR8 (YJL166W), ubiquinol--cytochrome-c reductase subunit 8: chromatin immunoprecipitation-chip, cellular response to heat
- KRE9 (YJL174W), Kre9p: chromatin immunoprecipitation-chip, cellular response to heat
- OPT1 (YJL212C), oligopeptide transporter OPT1: chromatin immunoprecipitation-chip, cellular response to heat
- BNA1 (YJR025C), 3-hydroxyanthranilate 3,4-dioxygenase: chromatin immunoprecipitation-chip, cellular response to heat
- RBH2 (YJR030C), Rbh2p: chromatin immunoprecipitation-chip, cellular response to heat
- URB2 (YJR041C), ribosome biogenesis protein URB2: chromatin immunoprecipitation-chip, cellular response to heat
- SSC1 (YJR045C), Hsp70 family ATPase SSC1: chromatin immunoprecipitation-chip, cellular response to heat
- TAH11 (YJR046W), Tah11p: chromatin immunoprecipitation-chip, cellular response to heat
- ARP3 (YJR065C), actin-related protein 3: chromatin immunoprecipitation-chip, cellular response to heat
- HOC1 (YJR075W), alpha-1,6-mannosyltransferase: chromatin immunoprecipitation-chip, cellular response to heat
- MIR1 (YJR077C), Mir1p: chromatin immunoprecipitation-chip, cellular response to heat
- SOD1 (YJR104C), superoxide dismutase SOD1: chromatin immunoprecipitation-chip, cellular response to heat
- ADO1 (YJR105W), adenosine kinase: chromatin immunoprecipitation-chip, cellular response to heat
- YMR1 (YJR110W), phosphatidylinositol-3-phosphatase YMR1: chromatin immunoprecipitation-chip, cellular response to heat
- IBA57 (YJR122W), Iba57p: chromatin immunoprecipitation-chip, cellular response to heat
- RSF2 (YJR127C), Rsf2p: chromatin immunoprecipitation-chip, cellular response to heat
- MNS1 (YJR131W), mannosyl-oligosaccharide 1,2-alpha-mannosidase: chromatin immunoprecipitation-chip, cellular response to heat
- BAT2 (YJR148W), branched-chain-amino-acid transaminase BAT2: chromatin immunoprecipitation-chip, cellular response to heat
- DAN1 (YJR150C), Dan1p: chromatin immunoprecipitation-chip, cellular response to heat
- DAL5 (YJR152W), allantoate permease: chromatin immunoprecipitation-chip, cellular response to heat
- AAD10 (YJR155W), putative aryl-alcohol dehydrogenase: chromatin immunoprecipitation-chip, cellular response to heat
- COS5 (YJR161C), Cos5p: chromatin immunoprecipitation-chip, cellular response to heat
- SPT23 (YKL020C), Spt23p: chromatin immunoprecipitation-chip, cellular response to heat
- GPX1 (YKL026C), glutathione peroxidase GPX1: chromatin immunoprecipitation-chip, cellular response to heat
- IXR1 (YKL032C), DNA-binding transcription repressor IXR1: chromatin immunoprecipitation-chip, cellular response to heat
- UGP1 (YKL035W), UTP glucose-1-phosphate uridylyltransferase: chromatin immunoprecipitation-chip, cellular response to heat
- AIM26 (YKL037W), Aim26p: chromatin immunoprecipitation-chip, cellular response to heat
- SFK1 (YKL051W), Sfk1p: chromatin immunoprecipitation-chip, cellular response to heat
- NUP120 (YKL057C), Nup120p: chromatin immunoprecipitation-chip, cellular response to heat
- FBA1 (YKL060C), fructose-bisphosphate aldolase FBA1: chromatin immunoprecipitation-chip, cellular response to heat
- YKL068W-A, uncharacterized protein: chromatin immunoprecipitation-chip, cellular response to heat
- YKL069W, L-methionine (R)-S-oxide reductase: chromatin immunoprecipitation-chip, cellular response to heat
- LHS1 (YKL073W), Hsp70 family chaperone LHS1: chromatin immunoprecipitation-chip, cellular response to heat
- MUD2 (YKL074C), Mud2p: chromatin immunoprecipitation-chip, cellular response to heat
- SMY1 (YKL079W), Smy1p: chromatin immunoprecipitation-chip, cellular response to heat
- VMA5 (YKL080W), H(+)-transporting V1 sector ATPase subunit C: chromatin immunoprecipitation-chip, cellular response to heat
- MDH1 (YKL085W), malate dehydrogenase MDH1: chromatin immunoprecipitation-chip, cellular response to heat
- SRX1 (YKL086W), sulfiredoxin: chromatin immunoprecipitation-chip, cellular response to heat
- CYT2 (YKL087C), cytochrome c1 heme lyase CYT2: chromatin immunoprecipitation-chip, cellular response to heat
- YJU3 (YKL094W), acylglycerol lipase: chromatin immunoprecipitation-chip, cellular response to heat
- CWP1 (YKL096W), Cwp1p: chromatin immunoprecipitation-chip, cellular response to heat
- CWP2 (YKL096W-A), Cwp2p: chromatin immunoprecipitation-chip, cellular response to heat
- APE1 (YKL103C), metalloaminopeptidase APE1: chromatin immunoprecipitation-chip, cellular response to heat
- KTI12 (YKL110C), Kti12p: chromatin immunoprecipitation-chip, cellular response to heat
- PRR1 (YKL116C), serine/threonine protein kinase PRR1: chromatin immunoprecipitation-chip, cellular response to heat
- SBA1 (YKL117W), Hsp90 cochaperone SBA1: chromatin immunoprecipitation-chip, cellular response to heat
- SRP21 (YKL122C), signal recognition particle subunit SRP21: chromatin immunoprecipitation-chip, cellular response to heat
- PMU1 (YKL128C), putative phosphomutase: chromatin immunoprecipitation-chip, cellular response to heat
- MRP8 (YKL142W), Mrp8p: chromatin immunoprecipitation-chip, cellular response to heat
- AVT3 (YKL146W), Avt3p: chromatin immunoprecipitation-chip, cellular response to heat
- MCR1 (YKL150W), cytochrome-b5 reductase: chromatin immunoprecipitation-chip, cellular response to heat
- NNR2 (YKL151C), NADHX dehydratase: chromatin immunoprecipitation-chip, cellular response to heat
- GPM1 (YKL152C), phosphoglycerate mutase GPM1: chromatin immunoprecipitation-chip, cellular response to heat
- RPS27A (YKL156W), 40S ribosomal protein eS27 RPS27A: chromatin immunoprecipitation-chip, cellular response to heat
- TPK3 (YKL166C), cAMP-dependent protein kinase catalytic subunit TPK3: chromatin immunoprecipitation-chip, cellular response to heat
- MRP49 (YKL167C), mitochondrial 54S ribosomal protein mL61 MRP49: chromatin immunoprecipitation-chip, cellular response to heat
- MRPL38 (YKL170W), mitochondrial 54S ribosomal protein uL14m MRPL38: chromatin immunoprecipitation-chip, cellular response to heat
- ZRT3 (YKL175W), Zn(2+) transporter ZRT3: chromatin immunoprecipitation-chip, cellular response to heat
- ASH1 (YKL185W), DNA-binding transcription repressor ASH1: chromatin immunoprecipitation-chip, cellular response to heat
- ACP1 (YKL192C), acyl carrier protein: chromatin immunoprecipitation-chip, cellular response to heat
- PTK1 (YKL198C), putative serine/threonine protein kinase PTK1: chromatin immunoprecipitation-chip, cellular response to heat
- EMC3 (YKL207W), ER membrane complex subunit EMC3: chromatin immunoprecipitation-chip, cellular response to heat
- STE6 (YKL209C), ATP-binding cassette a-factor transporter STE6: chromatin immunoprecipitation-chip, cellular response to heat
- TRP3 (YKL211C), bifunctional anthranilate synthase/indole-3-glycerol-phosphate synthase: chromatin immunoprecipitation-chip, cellular response to heat
- SAC1 (YKL212W), phosphatidylinositol-3-phosphatase SAC1: chromatin immunoprecipitation-chip, cellular response to heat
- YRA2 (YKL214C), Yra2p: chromatin immunoprecipitation-chip, cellular response to heat
- FOX2 (YKR009C), bifunctional hydroxyacyl-CoA dehydrogenase/enoyl-CoA hydratase FOX2: chromatin immunoprecipitation-chip, cellular response to heat
- PRY2 (YKR013W), sterol-binding protein: chromatin immunoprecipitation-chip, cellular response to heat
- SPC34 (YKR037C), Spc34p: chromatin immunoprecipitation-chip, cellular response to heat
- GAP1 (YKR039W), amino acid permease GAP1: chromatin immunoprecipitation-chip, cellular response to heat
- MRS4 (YKR052C), Fe(2+) transporter: chromatin immunoprecipitation-chip, cellular response to heat
- SIS2 (YKR072C), phosphopantothenoylcysteine decarboxylase complex subunit SIS2: chromatin immunoprecipitation-chip, cellular response to heat
- MTD1 (YKR080W), methylenetetrahydrofolate dehydrogenase (NAD(+)): chromatin immunoprecipitation-chip, cellular response to heat
- TVP38 (YKR088C), Tvp38p: chromatin immunoprecipitation-chip, cellular response to heat
- PTR2 (YKR093W), Ptr2p: chromatin immunoprecipitation-chip, cellular response to heat
- PCC1 (YKR095W-A), chromatin DNA-binding EKC/KEOPS complex subunit PCC1: chromatin immunoprecipitation-chip, cellular response to heat
- RTT109 (YLL002W), H3 histone acetyltransferase RTT109: chromatin immunoprecipitation-chip, cellular response to heat
- HSP104 (YLL026W), chaperone ATPase HSP104: chromatin immunoprecipitation-chip, cellular response to heat
- UBI4 (YLL039C), ubiquitin: chromatin immunoprecipitation-chip, cellular response to heat
- FPS1 (YLL043W), Fps1p: chromatin immunoprecipitation-chip, cellular response to heat
- LDB18 (YLL049W), Ldb18p: chromatin immunoprecipitation-chip, cellular response to heat
- HSU1 (YLL058W), cystathionine gamma-synthase: chromatin immunoprecipitation-chip, cellular response to heat
- MMP1 (YLL061W), S-methylmethionine permease MMP1: chromatin immunoprecipitation-chip, cellular response to heat
- CMS1 (YLR003C), Cms1p: chromatin immunoprecipitation-chip, cellular response to heat
- AAT2 (YLR027C), aspartate transaminase AAT2: chromatin immunoprecipitation-chip, cellular response to heat
- MLH2 (YLR035C), mismatch repair protein MLH2: chromatin immunoprecipitation-chip, cellular response to heat
- TRX1 (YLR043C), thioredoxin TRX1: chromatin immunoprecipitation-chip, cellular response to heat
- PDC1 (YLR044C), indolepyruvate decarboxylase 1: chromatin immunoprecipitation-chip, cellular response to heat
- IES3 (YLR052W), Ies3p: chromatin immunoprecipitation-chip, cellular response to heat
- ERG3 (YLR056W), C-5 sterol desaturase: chromatin immunoprecipitation-chip, cellular response to heat
- BMT6 (YLR063W), 25S rRNA (uracil2843-N3)-methyltransferase: chromatin immunoprecipitation-chip, cellular response to heat
- MEF1 (YLR069C), Mef1p: chromatin immunoprecipitation-chip, cellular response to heat
- FMP25 (YLR077W), Fmp25p: chromatin immunoprecipitation-chip, cellular response to heat
- GAL2 (YLR081W), galactose permease GAL2: chromatin immunoprecipitation-chip, cellular response to heat
- GAA1 (YLR088W), GPI-anchor transamidase subunit GAA1: chromatin immunoprecipitation-chip, cellular response to heat
- HRT3 (YLR097C), SCF ubiquitin ligase complex subunit HRT3: chromatin immunoprecipitation-chip, cellular response to heat
- YLR108C, uncharacterized protein: chromatin immunoprecipitation-chip, cellular response to heat
- CCW12 (YLR110C), Ccw12p: chromatin immunoprecipitation-chip, cellular response to heat
- AVL9 (YLR114C), Avl9p: chromatin immunoprecipitation-chip, cellular response to heat
- APC2 (YLR127C), anaphase promoting complex subunit 2: chromatin immunoprecipitation-chip, cellular response to heat
- ACE2 (YLR131C), DNA-binding transcription factor ACE2: chromatin immunoprecipitation-chip, cellular response to heat
- TIS11 (YLR136C), Tis11p: chromatin immunoprecipitation-chip, cellular response to heat
- YLR152C, uncharacterized protein: chromatin immunoprecipitation-chip, cellular response to heat
- MAS1 (YLR163C), mitochondrial processing peptidase: chromatin immunoprecipitation-chip, cellular response to heat
- UPS2 (YLR168C), Ups2p: chromatin immunoprecipitation-chip, cellular response to heat
- NCW2 (YLR194C), Ncw2p: chromatin immunoprecipitation-chip, cellular response to heat
- CPR6 (YLR216C), peptidylprolyl isomerase CPR6: chromatin immunoprecipitation-chip, cellular response to heat
- COA4 (YLR218C), Coa4p: chromatin immunoprecipitation-chip, cellular response to heat
- MSC3 (YLR219W), Msc3p: chromatin immunoprecipitation-chip, cellular response to heat
- CDD1 (YLR245C), cytidine deaminase: chromatin immunoprecipitation-chip, cellular response to heat
- IRC20 (YLR247C), E3 ubiquitin-protein ligase IRC20: chromatin immunoprecipitation-chip, cellular response to heat
- MCP2 (YLR253W), Cqd2p: chromatin immunoprecipitation-chip, cellular response to heat
- YLR257W, uncharacterized protein: chromatin immunoprecipitation-chip, cellular response to heat
- TMA7 (YLR262C-A), Tma7p: chromatin immunoprecipitation-chip, cellular response to heat
- YLR264C-A, uncharacterized protein: chromatin immunoprecipitation-chip, cellular response to heat
- PDR8 (YLR266C), Pdr8p: chromatin immunoprecipitation-chip, cellular response to heat
- YLR285C-A, uncharacterized protein: chromatin immunoprecipitation-chip, cellular response to heat
- GSP1 (YLR293C), Ran GTPase GSP1: chromatin immunoprecipitation-chip, cellular response to heat
- YHC1 (YLR298C), Yhc1p: chromatin immunoprecipitation-chip, cellular response to heat
- REC102 (YLR329W), Rec102p: chromatin immunoprecipitation-chip, cellular response to heat
- MID2 (YLR332W), Mid2p: chromatin immunoprecipitation-chip, cellular response to heat
- YLR342W-A, uncharacterized protein: chromatin immunoprecipitation-chip, cellular response to heat
- GAS2 (YLR343W), 1,3-beta-glucanosyltransferase: chromatin immunoprecipitation-chip, cellular response to heat
